PTPRE: pathway-derived functional interactions
Reactome functional interaction network. Organism: Homo sapiens.

- PTPRE inhibits (-) [inhibition] IL6, IL6R, IL6ST, JAK1, LMO4, TYK2.